SynGO synapse annotation of Zdhhc5
GO-CAM causal activity model. Organism: Rattus norvegicus.
Rationale: Fig.8: "Activity-induced AMPAR surface insertion requires DHHC5 endocytic cycling" - "Neurons expressing DHHC5 shRNA exhibited a significant reduction in the IntDen of SEP-GluA1 under basal conditions (Fig. 9a,b), in agreement with the requirement of DHHC5 for Grip1b palmitoylation and constitutive synaptic delivery of AMPARs11" - "The IntDen of SEP-GluA1 was significantly increased 20 min after cLTP in shRNA-c control cells, relative to the same clusters before stimulation (Fig. 9a,b), consistent with previous reports12,22,28,33. This activity-induced increase in SEP-GluA1 clusters was abolished in shRNA-expressing neurons (Fig. 9a,b), in agreement with the requirement for δ-catenin palmitoylation in activity-induced surface localization of AMPARs12. DHHC5 WT*, but not Y533E*, rescued the knockdown phenotype (Fig. 9a,b), indicating the requirement of DHHC5 internalization for the activity-mediated stabilization of AMPAR at the synapse. ". Experimental description: - "Primary hippocampal neurons: Hippocampi from embryonic day 18 (E18) Sprague-Dawley rats ..." - Overexpressed DHHC5 is of rat species (traced back to NM_001039338 via wrongly represented accession in the manuscript 'NM_00139388').
Gene products: Zdhhc5

Annotated activities:
1. activity of Zdhhc5 [RNAi, cell-based assay, confocal microscopy: PMID 26334723]
   part of: regulation of postsynaptic membrane neurotransmitter receptor levels (occurs in glutamatergic synapse (part of hippocampal formation)) [PMID 26334723]